# lysine demethylase 6B
Class: enzyme
Family: Histone demethylases
Genes: human KDM6B; mouse Kdm6b; rat Kdm6b

Ligands:
GSK-J1 (inhibitor, inhibition; pIC50 7.2-7.6; human; PMID 22842901, 25279926)
GSK-J4 (inhibitor, inhibition; pIC50 5.1; human; PMID 25279926)
IOX1 (inhibitor, inhibition; pIC50 5.8; human; PMID 24504543)
compound 3 [PMID: 29633584] (inhibitor, inhibition, selective; pIC50 5.8; human; PMID 29633584)
zavondemstat (inhibitor, inhibition; pIC50 5.0-6.0; human)